p-Chloromercuribenzoic Acid
Rattus norvegicus, Comparative Toxicogenomics Database, MeSH D020245

P-Chloromercuribenzoic Acid results in decreased activity of protein:
- Cyp7a1 (PMID 1175606)

Effects on cell and tissue processes:
- p-Chloromercuribenzoic Acid inhibits the reaction [[Flavin Mononucleotide co-treated with Sodium Chloride co-treated with Edetic Acid co-treated with ammonium ferrous sulfate co-treated with NADP metabolite co-treated with Enzymes and Coenzymes] results in increased lipid oxidation] (PMID 106178)
- p-Chloromercuribenzoic Acid inhibits the reaction [[[Flavin Mononucleotide co-treated with Sodium Chloride co-treated with Edetic Acid co-treated with ammonium ferrous sulfate co-treated with NADP metabolite co-treated with Enzymes and Coenzymes] results in increased lipid oxidation] which results in increased abundance of Malondialdehyde] (PMID 106178)
